GGT1
Organism: Arabidopsis thaliana
Protein name: Glutathione hydrolase 1

Receptors in cell-cell communication lists:
- GPX5 (Probable glutathione peroxidase 5): listed by PlantPhoneDB; from STRING
- MSS1: listed by PlantPhoneDB; from interactome2.0
- NIT4 (Bifunctional nitrilase/nitrile hydratase NIT4): listed by PlantPhoneDB; from STRING
- PIP2;5: listed by PlantPhoneDB; from interactome2.0